HMMR
Organism: Homo sapiens
Protein name: Hyaluronan mediated motility receptor

Receptors in cell-cell communication lists:
- HAS2 (Hyaluronan synthase 2): listed by Baccin 2019 (via LIANA), HPMR (via LIANA), OmniPath ligrecextra; most lists have ligand and receptor the other way round; PMID 1376732